AMP biosynthesis via de novo pathway in Chlorobium phaeobacteroides (strain DSM 266 / SMG 266 / 2430)

Class: Purine metabolism

Sub-pathway: AMP from IMP
Step 1 of 2: Adenylosuccinate synthetase, gene purA (Cpha266_2390), UniProt A1BJ01, EC 6.3.4.4
  IMP + L-aspartate + GTP = N(6)-(1,2-dicarboxyethyl)-AMP + GDP + phosphate + 2 H(+) [RHEA:15753]
  Cofactors: Mg(2+)
  Location: Cytoplasm
  Evidence for the pathway: by sequence model
